# Nifuradene
KEGG compound C19272
Also called: 1-[(5-Nitrofurfurylidene)amino]-2-imidazolidinone

Properties
  Formula: C8H8N4O4
  Exact mass: 224.0546
  Mol weight: 224.17

Comment
  Same as: D02514

Cross-references
  CAS: 555-84-0
  PubChem: 124489944
  ChEBI: 82352
